Possible Homo sapiens genes, matched automatically to the figure's text: MTOR, ATG5, ATG7

Caption: Schematic diagram of hypothetical mechanisms underlying chloroquine enhances sensitivity to cisplatin in ovarian cancer cells. Cisplatin activated the AKT/mTOR pathway, thus leading to the induction of autophagosome formation. Inhibition of autophagy with autophagy inhibitors chloroquine enhances cisplatin-induced cell death in ovarian cancer cells.
Paper: Low concentration of chloroquine enhanced efficacy of cisplatin in the treatment of human ovarian cancer dependent on autophagy. Jie Zhu, et al. Am J Transl Res. 2017;9(9):4046-4058. PMC5622249, F6
Pathway figure: Schematic diagram of hypothetical mechanisms underlying chloroquine enhances sensitivity to cisplatin in ovarian cancer cells
